Reaction catalysed:
- anthraniloyl-CoA + malonyl-CoA + H(+) = (2-aminobenzoyl)acetyl-CoA + CO2 + CoA
Rhea reactions: anthraniloyl-CoA + malonyl-CoA + H(+) = (2-aminobenzoyl)acetyl-CoA + CO2 + CoA (RHEA:50472)

Swiss-Prot proteins (1 in 1 organisms):
- Pseudomonas aeruginosa (strain ATCC 15692 / DSM 22644 / CIP 104116 / JCM 14847 / LMG 12228 / 1C / PRS 101 / PAO1): pqsD (P20582)

This is EC 2.3.1.262, anthraniloyl-CoA anthraniloyltransferase.
Class: Transferases (EC 2.-.-.-) > Acyltransferases (EC 2.3.-.-) > Transferring groups other than amino-acyl groups (EC 2.3.1.-)
Comments:
- The enzyme, characterized from the bacterium Pseudomonas aeruginosa, participates in the synthesis of the secondary metabolites 2-heptyl-3-hydroxy-4(1H)-quinolone and 4-hydroxy-2(1H)-quinolone.
- The enzyme transfers an anthraniloyl group from anthraniloyl-CoA to an internal L-cysteine residue, followed by its transfer to malonyl-CoA to produce a short-lived product that can cyclize spontaneously to form 4-hydroxy-2(1H)-quinolone.
- However, when EC 3.1.2.32 is present, it removes the CoA moiety from the product, forming the stable 2-aminobenzoylacetate.
